Abnormal, Roll change within caste leads to Reduced, Food storage
Key event relationship 579, AOP-Wiki
Upstream event: Abnormal, Roll change within caste
Downstream event: Reduced, Food storage

Part of:
- Decrease Glucose oxidase activity contributes to reduction of antiseptic in food and leads to colony loss/failure (AOP 86)